srm (ZFIN:ZDB-GENE-040426-1183)
Organism: Danio rerio
Type: Gene Ontology causal activity model

Annotated activities:
- srm acts causally upstream of or within spermidine biosynthetic process [mutant phenotype: PMID 27215328]
Other statements:
- srm has no recorded location [no data found: GO_REF:0000015]